EC 1.14.99.4: progesterone monooxygenase (BRENDA)
Synonyms: 17alpha-progesterone hydroxylase, 17beta-progesterone hydroxylase, CYP2G1, cytochrome P-450/monooxygenase, FMO, progesterone hydroxylase

Protein:
- Amorphotheca resinae, Chlorocebus aethiops, Rattus norvegicus, Rhizopus stolonifer, Rattus norvegicus Wistar [Rahim 1966, Straub 1993, Hua 1997, Lenasi 2004, Longo 2011]
- ACC 11011; Ilyonectria destructans, Ilyonectria destructans ACC 11011 [Rahim 1966]
- ATCC 13400; Streptomyces roseochromogenus [Berrie 1997]
- african green monkey, COS1 cells, DSMZ NoACC63; Chlorocebus aethiops [Straub 1994]
- channel catfish; Ictalurus punctatus [Schlenk 1993]
- mouse, strain C57BL/6; Mus musculus [Hua 1997]
- pig; Sus scrofa [Schlenk 1993]
- rabbit; Oryctolagus cuniculus [Schlenk 1993, Hua 1997]
- rainbow trout; Oncorhynchus mykiss [Schlenk 1993]

Natural substrates and products:
- progesterone + NADPH + H+ + O2 -> Testosterone acetate + NADP+ + H2O; Amorphotheca resinae, Ilyonectria destructans, Ilyonectria destructans ACC 11011, Sus scrofa, Oncorhynchus mykiss, Oryctolagus cuniculus, Ictalurus punctatus, Chlorocebus aethiops, Streptomyces roseochromogenus, Mus musculus, Rattus norvegicus [Rahim 1966, Schlenk 1993, Straub 1993, Straub 1994, Berrie 1997, Hua 1997]

Substrates and products:
- cortisol, 20alpha-hydroxy-16alpha,17alpha-oxidopregn-4-ene-3,20-dione and 20beta-hydroxypregn-4-ene-3-one are no substrates; Ilyonectria destructans, Ilyonectria destructans ACC 11011 [Rahim 1966]
- 16alpha,17alpha-oxidopregn-4-ene-3,20-dione + NADPH + O2 -> 16alpha-hydroxyandrost-4-ene-3,17-dione (degradation of pregnane side chains); Ilyonectria destructans, Ilyonectria destructans ACC 11011 [Rahim 1966]
- 17alpha-hydroxypregn-4-ene-3,20-dione + NADPH + O2 -> androst-4-ene-3,17-dione + NADP+ + ? (degradation of pregnane side chains, about 210% the rate of the reaction with progesterone); Ilyonectria destructans, Ilyonectria destructans ACC 11011 [Rahim 1966]
- 17alpha-methylpregn-4-ene-3,20-dione + NADPH + O2 -> ? (about 4.3% the rate of the reaction with progesterone); Ilyonectria destructans [Rahim 1966]
- 5alpha-dihydrotestosterone + NADPH + O2 -> ?; Oryctolagus cuniculus [Hua 1997]
- androstenedione + NADPH + O2 -> ?; Oryctolagus cuniculus [Hua 1997]
- deoxycorticosterone + NADPH + O2 -> testosterone + NADP+ + ? (degradation of pregnane side chains, about 64% the rate of the reaction with progesterone); Ilyonectria destructans, Ilyonectria destructans ACC 11011 [Rahim 1966]
- estradiol + NADPH + O2 -> ?; Oryctolagus cuniculus [Hua 1997]
- pregna-4,16-diene-3,20-dione + NADPH + O2 -> androst-4-ene-3,17-dione (degradation of pregnane side chains, about 104% the rate of the reaction with progesterone); Ilyonectria destructans [Rahim 1966]
- progesterone + NADPH + H+ + O2 -> 16alpha-hydroxyprogesterone + 2beta,16alpha-dihydroxyprogesterone + NADP+ + H2O; Streptomyces roseochromogenus [Berrie 1997]
- progesterone + NADPH + H+ + O2 -> Testosterone acetate + NADP+ + H2O; Chlorocebus aethiops [Straub 1993]
- testosterone + NADPH + O2 -> 6beta-hydroxytestosterone + NADP+ + H2O; Oryctolagus cuniculus, Ictalurus punctatus [Schlenk 1993, Hua 1997]
- testosterone + reduced acceptor + O2 <=> 15alpha-hydroxytestosterone + 15beta-hydroxytestosterone + 2beta-hydroxytestosterone + acceptor + H2O; Mus musculus [Hua 1997]

Cofactors:
- cytochrome P450; Ictalurus punctatus, Oncorhynchus mykiss, Streptomyces roseochromogenus [Schlenk 1993, Berrie 1997]
- NADPH (absolute requirement, FMN, FAD, NADH or 2-amino-6,7-dimethyl-4-hydroxy-5,6,7,8-tetrahydropteridine cannot replace NADPH as hydrogen-donor); Ilyonectria destructans [Rahim 1966]

Activators (+):
- coumarin (hydroxylase activity is amplifiable by coumarin, increases 50% above that found constitutively); Streptomyces roseochromogenus [Berrie 1997]

Inhibitors (-):
- KCN; Ilyonectria destructans [Rahim 1966]
- ketoconazole; Streptomyces roseochromogenus [Berrie 1997]
- methylene blue; Ilyonectria destructans [Rahim 1966]
- p-hydroxymercuribenzoate; Ilyonectria destructans [Rahim 1966]
- phenazine methosulfate; Ilyonectria destructans [Rahim 1966]

KM:
- 0.0051 mM for testosterone; Mus musculus [Hua 1997]
- 0.0076 mM for progesterone; Mus musculus [Hua 1997]

Function:
- Lisosan G protects the testicular 17alpha-progesterone hydroxylase activity and increases the plasma testosterone level compared to animals treated only with cisplatin; Rattus norvegicus [Longo 2011]

Localisation:
- microsome; Oncorhynchus mykiss, Mus musculus [Schlenk 1993, Hua 1997]
- microsome (17beta-progesterone hydroxylase); Rattus norvegicus [Longo 2011]

Source tissue:
- liver; Ictalurus punctatus, Oncorhynchus mykiss, Sus scrofa, Mus musculus, Rattus norvegicus [Schlenk 1993, Hua 1997, Longo 2011]
- lung; Oryctolagus cuniculus [Schlenk 1993]
- olfactory mucosa; Mus musculus [Hua 1997]
- testis; Rattus norvegicus [Longo 2011]

Molecular weight:
- 65000 Da (PAGE, gel filtration); Streptomyces roseochromogenus [Berrie 1997]

pH optimum:
- 7.5 (progesterone, deoxycorticosterone, 17alpha-hydroxypregn-4-ene-3,20-dione as substrates); Ilyonectria destructans [Rahim 1966]

pH stability:
- 5.4-9 (irreversible inactivated below); Ilyonectria destructans [Rahim 1966]
- 7-8 (most stable); Ilyonectria destructans [Rahim 1966]

Stability:
- 1 mg/ml albumin stabilizes crude enzyme extract for 1 month when kept frozen; Ilyonectria destructans [Rahim 1966]
- 10 h dialysis of purified enzyme against 0.01 M Tris buffer, pH 7.5, 0.005 M EDTA, leads to 50% loss of activity; Ilyonectria destructans [Rahim 1966]
- EDTA affords some protection, especially for crude extracts; Ilyonectria destructans [Rahim 1966]
- preparation is highly unstable; Ilyonectria destructans [Rahim 1966]

Storage:
- 0-6°, 85% of the enzyme activity is lost in 24 h; Ilyonectria destructans [Rahim 1966]
- 0°C, 80% enzyme activity is lost in 7 days, half-life of a highly purified preparation is 12 h; Ilyonectria destructans [Rahim 1966]

Cloning:
- cDNA obtained by PCR, cloning into a baculoviral expression vector pVL1392, production of the enzyme in culturd insect cells and heterologous expression of CYP2G1 in rabbits and rats; Mus musculus [Hua 1997]

Application:
- nutrition (enzyme plays a significant role in biotransformation of pesticides in rainbow trout); Oncorhynchus mykiss [Schlenk 1993]
- nutrition (multiple drugs, pesticides and therapeutic agents are used in aquaculturing of channel catfish, flavin-containing monooxygenase enzymatic systems can metabolize these chemicals in the fish); Ictalurus punctatus [Schlenk 1993]

Names used:
- 17alpha-progesterone hydroxylase; Rattus norvegicus [Longo 2011]
- 17beta-progesterone hydroxylase; Rattus norvegicus [Longo 2011]
- CYP2G1; Mus musculus, Rattus norvegicus [Hua 1997]
- cytochrome P-450/monooxygenase; Streptomyces roseochromogenus [Berrie 1997]
- FMO; Oncorhynchus mykiss [Schlenk 1993]
- progesterone hydroxylase; Rattus norvegicus [Longo 2011]

Organism:
- african green monkey, COS1 cells, DSMZ NoACC63; Chlorocebus aethiops [Straub 1993]
- induction of enzyme by progesterone, 21-hydroxy-progesterone, testosterone, and alpha-naphthoflavone; Rhizopus stolonifer [Lenasi 2004]

References:
[Rahim 1966] Rahim, M.A.; Sih, C.J. Mechanisms of steroid oxidation by microorganisms. XI. Enzymatic cleavage of the pregnane side chain (1966), J. Biol. Chem., 241, 3615-3623.
[Schlenk 1993] Schlenk, D.; Ronis, M.J.J.; Miranda, C.L.; Buhler, D.R. Channel catfish liver monooxygenases. Immunological characterization of constitutive cytochromes P450 and the absence of active flavin-containing monooxygenases (1993), Biochem. Pharmacol., 45, 217-221.
[Straub 1993] Straub, P.; Johnson, E.F.; Kemper, B. Hydrophobic side chain requirements for lauric acid and progesterone hydroxylation at amino acid 113 in cytochrome P450 2C2, a potential determinant of substrate specificity (1993), Arch. Biochem. Biophys., 306, 521-527.
[Straub 1994] Straub, P.; Lloyd, M.; Johnson, E.F.; Kemper, B. Differential effects of mutations in substrate recognition site 1 of cytochrome P450 2C2 on lauric acid and progesterone hydroxylation (1994), Biochemistry, 33, 8029-8034.
[Berrie 1997] Berrie, J.R.; Williams, R.A.D.; Smith, K.E. Purification and characterization of progesterone hydroxylase, cytochrome P-450 from Streptomyces roseochromogenes ATCC 13400 (1997), Biochem. Soc. Trans., 25, 18S.
[Hua 1997] Hua, Z.; Zhang, Q.; Su, T.; Lipinskas, T.W.; Ding, X. cDNA cloning, heterologous expression, and characterization of mouse CYP2G1, an olfactory-specific steroid hydroxylase (1997), Arch. Biochem. Biophys., 340, 208-214.
[Lenasi 2004] Lenasi, H.; Breskvar, K. Specific interactions of steroids, arylhydrocarbons and flavonoids with progesterone receptors from the cytosol of the fungus Rhizopus nigricans (2004), J. Steroid Biochem. Mol. Biol., 91, 273-284.
[Longo 2011] Longo, V.; Gervasi, P.; Lubrano, V. Cisplatin induced toxicity in rat tissues: the protective effect of Lisosan G (2011), Food Chem. Toxicol., 49, 233-237.